Text mining of the figure suggests these Homo sapiens genes: VIT, DBP, CYP27A1, CYP27B1

Caption: Schematic illustration of the vitamin D synthesis pathway and signaling mechanism. The primary variants of vitamin D found in the natural environment encompass vitamin D3 (cholecalciferol), which is biosynthesized in the epidermis of animals and humans upon exposure to sunlight, as well as acquired through dietary source (DBP = vitamin D-binding protein).
Paper: Calcium, Phosphorus and Magnesium Abnormalities Associated with COVID-19 Infection, and Beyond. Lucreția Anghel, et al. Biomedicines. 2023 Sep;11(9):2362. PMC10525362, F1
Pathway figure: Calcium, Phosphorus and Magnesium Abnormalities Associated with COVID-19 Infection, and Beyond
